Pathway figure: NleH orchestrates three distinct host-modulatory activities
Paper: Modulation of host functions by bacterial serine/threonine protein kinase effector proteins. Jinli Ge, et al. J Biol Chem. 2025 Dec;301(12). PMC12756638, F3
Possible Homo sapiens genes, matched automatically to the figure's text: TAB1, EPS8, CRKL, RPS3, CASP9, CASP3

Caption: NleH orchestrates three distinct host-modulatory activities. NleH suppresses apoptosis by interacting with BI-1 to inhibit caspase-3 cleavage. NleH binds to and phosphorylates CRKL, inhibiting the NF-κB signaling pathway. NleH phosphorylates Eps8, modulating Eps8-mediated actin bundling and cellular localization in host cells. NleHEHEC denotes NleH from EHEC, NleHEPEC denotes NleH from EPEC. BI-1, Bax inhibitor-1; MLC, myosin light chain; SCV, Salmonella-containing vacuole; CRKL, v-Crk sarcoma virus CT10 oncogene-like protein; EPEC, Enteropathogenic Escherichia coli
